# Irs2-Pik3cd-Pik3r1 complex
Organism: Mus musculus
Source: CORUM 5.0

Subunits:
1. Irs2
2. Pik3cd
3. Pik3r1